Organism: Homo sapiens

Complexes listed under this subunit:
1. AMH, [this subunit] [PDB, hu.MAP3; PDB:7l0j]

Subunit: AMHR2